EC 3.4.24.B18: m-AAA protease (BRENDA) (part 2 of 2)
Reaction: proteolytic degradation of proteins

Lowth, B.; Kirstein-Miles, J.; Saiyed, T.; Brötz-Oesterhelt, H.; Morimoto, R.; Truscott, K.; Dougan, D. Substrate recognition and processing by a Walker B mutant of the human mitochondrial AAA+ protein CLPX (2012), J. Struct. Biol., 179, 193-201.
Organisms: Homo sapiens
Substrates and products: alpha-casein + H2O -> ? (best substrate); beta-casein + H2O -> ?; kappa-casein + H2O -> ?
Cofactors: ATP
Localisation: mitochondrion
Variants: E359A (the mutant lacks ATPase activity but retains casein lytic protease activity)
Subunits: hexamer
Cloning: expressed in Escherichia coli BL21 CodonPlus (DE3)-RIL cells
Purification: HisTrap column chromatography
Names used: ClpX

Lu, B.; Lee, J.; Nie, X.; Li, M.; Morozov, Y.I.; Venkatesh, S.; Bogenhagen, D.F.; Temiakov, D.; Suzuki, C.K. Phosphorylation of human TFAM in mitochondria impairs DNA binding and promotes degradation by the AAA+ Lon protease (2013), Mol. Cell, 49, 121-132.
Organisms: Homo sapiens
Natural substrates and products: HMG1-phosphorylated mitochondrial transcription factor A + H2O -> ?; DNA-bound mitochondrial transcription factor A is resistant to proteolysis
Substrates and products: rhodamine 110, bis-(Cbz-L-alanyl-L-alanine amide) + H2O -> ?
Cofactors: ATP (required)
Inhibitors (-): bortezomib; MG132; not inhibited by epoxomicin
IC50: 0.000017 mM for bortezomib (at 37°C, pH not specified in the publication)
Function: malfunction (enzyme knockdown stabilizes mitochondrial transcription factor A in mitochondrial DNA-deficient cells and upregulates mitochondrial DNA DNA)
Localisation: mitochondrion
Source tissue: HeLa cell
Names used: lon protease

Volonte, D.; Liu, Z.; Shiva, S.; Galbiati, F. Caveolin-1 controls mitochondrial function through regulation of m-AAA mitochondrial protease (2016), Aging, 8, 2355-2369 .
Organisms: Mus musculus
Function: physiological function (protease AFG3L2 is a caveolin-1-interacting protein in vitro. Oxidative stress promotes the translocation of both caveolin-1 and AFG3L2 to mitochondria, enhances the interaction of caveolin-1 with AFG3L2 in mitochondria and stimulates mitochondrial protease activity in wild-type fibroblasts. Localization of AFG3L2 to mitochondria after oxidative stress is inhibited in fibroblasts lacking caveolin-1, which results in impaired mitochondrial protein quality control, an oxidative phosphorylation to aerobic glycolysis switch and reduced ATP production. Expression of a mutant form of AFG3L2 with reduced affinity for caveolin-1, fails to localize to mitochondria and promotes degradation of complex IV after oxidative stress)
Localisation: mitochondrion
Source tissue: fibroblast (embryonic fibroblast)
Variants: in a mutant form of AFG3L2, in which the aromatic residues within the caveolin-1-binding domain are substituted with alanines, the interaction with caveolin-1 is dramatically compromised
Names used: AFG3-like protein 2; AFG3L2

Pareek, G.; Thomas, R.; Pallanck, L. Loss of the Drosophila m-AAA mitochondrial protease paraplegin results in mitochondrial dysfunction, shortened lifespan, and neuronal and muscular degeneration article (2018), Cell Death Dis., 9, 304 .
Organisms: Drosophila melanogaster
Protein: Spg7 (Q9W4W8)
Function: physiological function SPG7 mutants exhibit shortened lifespan, progressive locomotor defects, sensitivity to chemical and environmental stress, and muscular and neuronal degeneration. The neurodegenerative phenotype of SPG7 mutants initiates at the synaptic terminal. A variety of mitochondrial defects are observed in the mutants, including altered axonal transport of mitochondria, accumulation of electron-dense material in the matrix of flight muscle mitochondria, reduced activities of respiratory chain complexes I and II, and severely swollen and dysmorphic mitochondria in the synaptic terminals of photoreceptors
Names used: paraplegin; SPG7

Murru, S.; Hess, S.; Barth, E.; Almajan, E.R.; Schatton, D.; Hermans, S.; Brodesser, S.; Langer, T.; Kloppenburg, P.; Rugarli, E.I. Astrocyte-specific deletion of the mitochondrial m-AAA protease reveals glial contribution to neurodegeneration (2019), Glia, 67, 1526-1541 .
Organisms: Mus musculus
Protein: Afg3l1 (Q920A7), Afg3l2 (Q8JZQ2) (Q920A7 i.e. subunit Afg3l1, Q8JZQ2 i.e. subunit Afg3l2)
Function: physiological function (astrocyte-specific deletion of Afg3l2 in the mouse leads to late-onset motor impairment and to degeneration of Bergmann glia, which display aberrant morphology, altered expression of the glutamate transporter EAAT2, and a reactive inflammatory signature. The neurological and glial phenotypes are drastically exacerbated when astrocytes lack both subunits Afg31l and Afg3l2. Mitochondrial stress responses and necroptotic markers are induced in the cerebellum. In both mouse models, targeted Bergmann glia show a fragmented mitochondrial network and loss of mitochondrial cristae, but no signs of respiratory dysfunction. Astrocyte-specific deficiency of Afg3l1 and Afg3l2 triggers secondary morphological degeneration and electrophysiological changes in Purkinje cells)
Source tissue: astrocyte; Bergmanns glia (radial astrocytes of the cerebellum)
Names used: Afg3l1; AFG3L2

Hurst, S.; Baggett, A.; Csordas, G.; Sheu, S.S. SPG7 targets the m-AAA protease complex to process MCU for uniporter assembly, Ca2+ influx, and regulation of mitochondrial permeability transition pore opening (2019), J. Biol. Chem., 294, 10807-10818 .
Organisms: Homo sapiens
Protein: SPG7 (Q9UQ90), AFG3L2 (Q9Y4W6) (Q9UQ90 i.e. subunit SPG7, Q9Y4W6 i.e. subunit Afg3l2)
Function: physiological function (loss of the SPG7 gene increased resistance to Ca2+-induced mitochondrial permeability transition pore opening. This occurs independently of cyclophilin D (cyclosporine A insensitive) but rather it is through decreased mitochondrial Ca2+ concentrations and subsequent adaptations mediated by impaired formation of functional mitochondrial Ca2+ uniporter complexes. SPG7 directs the m-AAA complex to favor association with the mitochondrial Ca2+ uniporter, and mitochondrial Ca2+ uniporter processing regulates higher order mitochondrial Ca2+ uniporter-complex formation)
Localisation: mitochondrion
Names used: paraplegin; SPG7

Wang, S.; Jacquemyn, J.; Murru, S.; Martinelli, P.; Barth, E.; Langer, T.; Niessen, C.; Rugarli, E. The mitochondrial m-AAA protease prevents demyelination and hair greying (2016), PLoS Genet., 12, e1006463 .
Organisms: Mus musculus
Protein: Afg3l2 (Q8JZQ2)
Function: physiological function (deletion of subunit AFG3L2 in mature mouse oligodendrocytes provokes early-on mitochondrial fragmentation and swelling. Total ablation of the m-AAA protease, by deleting both Afg3l2 and its paralogue Afg3l1, triggers progressive motor dysfunction and demyelination, owing to rapid oligodendrocyte cell death. The mice show premature hair greying, caused by progressive loss of melanoblasts)
Source tissue: oligodendrocyte
Names used: AFG3L2